5-hydroxydodecatetraenal 1-aminotransferase
EC 2.6.1.115
Class: Transferases > Transferring nitrogenous groups > Transaminases
Systematic name: (2E,5S,6E,8E,10E)-1-aminododeca-2,6,8,10-tetraen-5-ol:pyruvate aminotransferase
Also called: cpkG (gene name)

[Reaction]
  (2E,5S,6E,8E,10E)-1-aminododeca-2,6,8,10-tetraen-5-ol + pyruvate = (2E,5S,6E,8E,10E)-5-hydroxydodeca-2,6,8,10-tetraenal + L-alanine

[Reactions in KEGG]
  (2E,5S,6E,8E,10E)-1-Aminododeca-2,6,8,10-tetraen-5-ol + Pyruvate <=> (2E,5S,6E,8E,10E)-5-Hydroxydodeca-2,6,8,10-tetraenal + L-Alanine (R12343)

[Substrates]
  (2E,5S,6E,8E,10E)-1-aminododeca-2,6,8,10-tetraen-5-ol; pyruvate

[Products]
  (2E,5S,6E,8E,10E)-5-hydroxydodeca-2,6,8,10-tetraenal; L-alanine

[Comment]
  The enzyme, characterized from the bacterium Streptomyces coelicolor A3(2), participates in the biosynthesis of coelimycin P1, where it catalyses the amination of (2E,5S,6E,8E,10E)-5-hydroxydodeca-2,6,8,10-tetraenal. L-glutamate can also serve as the amino group donor with lower efficiency.

[Orthologs]
  5-hydroxydodecatetraenal 1-aminotransferase (cpkG, K23397)

[History]
  EC 2.6.1.115 created 2019

[References]
  Pawlik K et al. A cryptic type I polyketide synthase (cpk) gene cluster in Streptomyces coelicolor A3(2). Arch Microbiol 187:87-99 (2007) PMID:17009021
  Awodi UR et al. Thioester reduction and aldehyde transamination are universal steps in actinobacterial polyketide alkaloid biosynthesis. Chem Sci 8:411-415 (2017) PMID:28451186
